A drug

Properties
Formula: C21H27N. HCl
Exact mass: 329.1910
Mol weight: 329.90

Efficacy
Antiparkinsonian

Pathways of the targets
Neuroactive ligand-receptor interaction (hsa04080)
Glutamatergic synapse (hsa04724)
Dopaminergic synapse (hsa04728)

Name of this drug: Budipine hydrochloride
KEGG drug D07589
Also called: Parkinsan (TN)

Classification
Anatomical Therapeutic Chemical (ATC) classification > N NERVOUS SYSTEM > N04 ANTI-PARKINSON DRUGS > N04B DOPAMINERGIC AGENTS > N04BX Other dopaminergic agents > N04BX03 Budipine
Target-based classification of drugs > Ion channels > Ligand-gated ion channels > Glutamate (ionotropic), NMDA > GRIN (NMDAR)

Comment
ATC code: N04BX03
Chemical structure group: DG00866

Cross-references
CAS: 63661-61-0
PubChem: 51091901
LigandBox: D07589
J-GLOBAL: J290.119F
